Pathway: Alkaloid biosynthesis
Organism: Camellia crassicolumna (Evergreen tea)

Class: Alkaloid biosynthesis

Member: Caffeine synthase 1, gene TCS1F, UniProt A0A0S2PM92, EC 2.1.1.160
  theobromine + S-adenosyl-L-methionine => caffeine + S-adenosyl-L-homocysteine + H(+) [RHEA:20944] PMID:26773541
  7-methylxanthine + S-adenosyl-L-methionine => theobromine + S-adenosyl-L-homocysteine + H(+) [RHEA:24604] PMID:26773541
  Cofactors: Mg(2+)
  Function: Involved in the biosynthesis of caffeine (PubMed:26773541). Catalyzes the conversion of 7-methylxanthine (7mX) to theobromine and of theobromine to caffeine (PubMed:26773541).
  Evidence for the pathway: by similarity
